lmo2 (ZFIN:ZDB-GENE-980526-419)
Organism: Danio rerio
Type: Gene Ontology causal activity model

Annotated activities:
- lmo2 acts causally upstream of or within retinal blood vessel morphogenesis [mutant phenotype: PMID 22819672]
- lmo2 acts causally upstream of or within erythrocyte development [mutant phenotype: PMID 23285103]
- lmo2 acts causally upstream of or within embryonic hemopoiesis [mutant phenotype: PMID 17090656]
- lmo2 acts causally upstream of or within fin regeneration [mutant phenotype: PMID 27792641]
- lmo2 acts causally upstream of or within erythrocyte differentiation [genetic interaction: PMID 14602685]
- lmo2 acts causally upstream of or within blood vessel development [mutant phenotype: PMID 17090656]
- lmo2 acts causally upstream of or within endothelial cell proliferation [mutant phenotype: PMID 27792641]